ANO5: pathway-derived functional interactions
Reactome functional interaction network. Organism: Homo sapiens.

- ANO5 acts on [activation] TMPRSS2.
- ANO5 is acted on by [activation] CLCA1, CLCA2, CLCA4.